RECQL
Organism: Homo sapiens

Complexes listed under this subunit:
- RECQL x2 [PDB; PDB:2v1x, PDB:2wwy, PDB:8yrs, PDB:6jtz, PDB:4u7d]